MLLT11: pathway-derived functional interactions
Reactome functional interaction network. Organism: Homo sapiens.

- MLLT11 is acted on by [expression control] CEBPB, CTCF.